Pathway figure: Example of synthetic lethality: PARP inhibition in cells deficient in homologous recombination (HR)
Paper: Emergence of rationally designed therapeutic strategies for breast cancer targeting DNA repair mechanisms. Bryan P Rowe, et al. Breast Cancer Res. 2010;12(2):203-203. PMC2879573, F1

Caption: Example of synthetic lethality: PARP inhibition in cells deficient in homologous recombination (HR). (a) In normal cells, repair pathways, including base excision repair (BER) and HR, are intact. Single-strand breaks (SSBs) are readily repaired by BER, with the participation of PARP1, and double-strand breaks (DSBs) are reliably repaired by HR, with the participation of BRCA1 and BRCA2. (b) Cells with mutations in BRCA1 or BRCA2 are deficient in HR. Other repair pathways, including the BER pathway, are able to minimize the number of lesions that become DSBs. (c) Normal cells treated with PARP inhibitors may become deficient in BER. Therefore, more SSBs go unrepaired. During replication, the replication fork may stall, resulting in the conversion of SSBs into DSBs. HR can repair these DSBs in an error-free manner. (d) When PARP inhibitors are delivered to cells deficient in HR (for example, BRCA-mutated cells), synthetic lethality can result. Inhibition of BER by PARP inhibitors results in the conversion of unrepaired SSBs into DSBs. These DSBs cannot be repaired by HR in an error-free manner and can therefore result in cell death. PARP, poly(ADP-ribose) polymerase.
